MEK inhibitor
KEGG drug group DG03137

## Class
* Antineoplastic

## Members
* Trametinib
* D10175  Trametinib (USAN)
* D10176  Trametinib dimethyl sulfoxide (JAN/USAN)  <JP/US>
* Cobimetinib
* D10405  Cobimetinib (USAN/INN)
* D10615  Cobimetinib fumarate (USAN)  <US>
* D10604  Binimetinib (JAN/USAN/INN)  <JP/US>
* Selumetinib
* D09666  Selumetinib (USAN/INN)
* D10024  Selumetinib sulfate (JAN/USAN)  <JP/US>
* D11675  Mirdametinib (USAN)  <US>
* D13236  Tunlametinib (INN)
* Pimasertib
* D10426  Pimasertib (USAN/INN)
* D10486  Pimasertib hydrochloride (USAN)
* Avutometinib
* D12515  Avutometinib (USAN/INN)
* D12534  Avutometinib potassium (USAN)
* D13039  Nedometinib (USAN/INN)
* D13097  Polfurmetinib (USAN)

## Comment
* ATC code: L01EE
